Organism: Homo sapiens

Regulation collected from pathway and interaction resources:
- Signalling regulators without a cited paper, each acts on [this gene product]: BMPR1B, TGFBR1 [PhosphoPoint]
- Signalling regulators without a cited paper, each activates [this gene product]: MAPK8 [Wang]
- FOXP3 (Forkhead box protein P3) regulates transcription of [this gene product] [HTRIdb; PMID 20554955]
- Binding partners, no direction known: CUL1 [HINT, InnateDB, IntAct; PMID 21145461, 33961781]; SKP1 [HINT, HPRD, HuRI, IntAct; PMID 20596027, 22632967, 33961781, 10531037, 21516116, 31515488, 32296183]

Intercellular roles and location: intracellular

Target: FBXO3
Identifier: Q9UK99
Protein name: F-box only protein 3